Transport, extracellular in Homo sapiens (part 2 of 11)
Subsystem of Recon 2, a genome-scale metabolic model of Homo sapiens, version 2.04. It holds 1550 reactions and 255 genes.

- Bicarbonate [cytosol] + Reduced glutathione [cytosol] + taurolithocholate [extracellular space] ⇌ Bicarbonate [extracellular space] + Reduced glutathione [extracellular space] + taurolithocholate [cytosol]. Resistance-Nodulation-Cell Division (RND) TCDB:2.A.60.1.14, encoded by SLCO1A2. PMID 11076394, 11076396, 14579113.
- Bicarbonate [cytosol] + Reduced glutathione [cytosol] + glycolithocholate [extracellular space] ⇌ Bicarbonate [extracellular space] + Reduced glutathione [extracellular space] + glycolithocholate [cytosol]. Resistance-Nodulation-Cell Division (RND) TCDB:2.A.60.1.14, encoded by SLCO1A2. PMID 11076394, 11076396, 14579113.
- Bicarbonate [cytosol] + Reduced glutathione [cytosol] + sulfoglycolithocholate(2-) [extracellular space] ⇌ Bicarbonate [extracellular space] + Reduced glutathione [extracellular space] + sulfoglycolithocholate(2-) [cytosol]. Resistance-Nodulation-Cell Division (RND) TCDB:2.A.60.1.14, encoded by SLCO1A2. PMID 11076394, 11076396, 14579113.
- Bicarbonate [cytosol] + Reduced glutathione [cytosol] + 2-[(4R)-4-[(1S,2S,5R,7R,10R,11S,14R,15R)-2,15-dimethyl-5-(sulfonatooxy)tetracyclo[8.7.0.0^{2,7}.0^{11,15}]heptadecan-14-yl]pentanamido]ethane-1-sulfonate [extracellular space] ⇌ Bicarbonate [extracellular space] + Reduced glutathione [extracellular space] + 2-[(4R)-4-[(1S,2S,5R,7R,10R,11S,14R,15R)-2,15-dimethyl-5-(sulfonatooxy)tetracyclo[8.7.0.0^{2,7}.0^{11,15}]heptadecan-14-yl]pentanamido]ethane-1-sulfonate [cytosol]. Resistance-Nodulation-Cell Division (RND) TCDB:2.A.60.1.14, encoded by SLCO1A2. PMID 11076394, 11076396, 14579113.
- Bicarbonate [cytosol] + Reduced glutathione [cytosol] + L-thyroxine [extracellular space] ⇌ Bicarbonate [extracellular space] + Reduced glutathione [extracellular space] + L-thyroxine [cytosol]. Resistance-Nodulation-Cell Division (RND) TCDB:2.A.60.1.14, encoded by SLCO1A2. PMID 11076394, 11076396, 14579113.
- Bicarbonate [cytosol] + Reduced glutathione [cytosol] + 3,3',5-triiodo-L-thyronine [extracellular space] ⇌ Bicarbonate [extracellular space] + Reduced glutathione [extracellular space] + 3,3',5-triiodo-L-thyronine [cytosol]. Resistance-Nodulation-Cell Division (RND) TCDB:2.A.60.1.14, encoded by SLCO1A2. PMID 11076394, 11076396, 14579113.
- Bicarbonate [cytosol] + Reduced glutathione [cytosol] + reverse-triiodthyronine [extracellular space] ⇌ Bicarbonate [extracellular space] + Reduced glutathione [extracellular space] + reverse-triiodthyronine [cytosol]. Resistance-Nodulation-Cell Division (RND) TCDB:2.A.60.1.14, encoded by SLCO1A2. PMID 11076394, 11076396, 14579113.
- reverse-triiodthyronine [extracellular space] ⇌ reverse-triiodthyronine [cytosol]. Organic anion transporter 5 Utilized transport, encoded by SLC22A10. PMID 11023036, 12739169, 12856180, 12883891, 1554704, 18021224, 4553030, 793184, 8725559, 8781017.
- Bicarbonate [cytosol] + Reduced glutathione [cytosol] + prostaglandin E2(1-) [extracellular space] ⇌ Bicarbonate [extracellular space] + prostaglandin E2(1-) [cytosol] + Reduced glutathione [extracellular space]. Resistance-Nodulation-Cell Division (RND) TCDB:2.A.60.1.14, encoded by SLCO1A2. PMID 11076394, 11076396, 14579113.
- Bicarbonate [cytosol] + Reduced glutathione [cytosol] + leukotriene C4(2-) [extracellular space] ⇌ Bicarbonate [extracellular space] + Reduced glutathione [extracellular space] + leukotriene C4(2-) [cytosol]. Resistance-Nodulation-Cell Division (RND) TCDB:2.A.60.1.5, encoded by SLCO1B1. PMID 11076394, 11076396, 14579113.
- Bicarbonate [cytosol] + Reduced glutathione [cytosol] + thromboxane-b2 [extracellular space] ⇌ Bicarbonate [extracellular space] + Reduced glutathione [extracellular space] + thromboxane-b2 [cytosol]. Resistance-Nodulation-Cell Division (RND) TCDB:2.A.60.1.5, encoded by SLCO1B1. PMID 11076394, 11076396, 14579113.
- thromboxane-b2 [extracellular space] ⇌ thromboxane-b2 [cytosol]. Organic anion transporter 5 Utilized transport, encoded by SLC22A10. PMID 11023036, 12739169, 12856180, 12883891, 1554704, 18021224, 4553030, 793184, 8725559, 8781017.
- Bicarbonate [cytosol] + Reduced glutathione [cytosol] + leukotriene E4(1-) [extracellular space] ⇌ Bicarbonate [extracellular space] + Reduced glutathione [extracellular space] + leukotriene E4(1-) [cytosol]. Resistance-Nodulation-Cell Division (RND) TCDB:2.A.60.1.5, encoded by SLCO1B1. PMID 11076394, 11076396, 14579113.
- Bicarbonate [cytosol] + Reduced glutathione [cytosol] + histamium [extracellular space] ⇌ Bicarbonate [extracellular space] + Reduced glutathione [extracellular space] + histamium [cytosol]. Resistance-Nodulation-Cell Division (RND) TCDB:2.A.60.1.14, encoded by SLCO1A2. PMID 14579113.
- Bicarbonate [cytosol] + Reduced glutathione [cytosol] + Norepinephrine [extracellular space] ⇌ Bicarbonate [extracellular space] + Norepinephrine [cytosol] + Reduced glutathione [extracellular space]. Resistance-Nodulation-Cell Division (RND) TCDB:2.A.60.1.14, encoded by SLCO1A2. PMID 14579113.
- Bicarbonate [cytosol] + Reduced glutathione [cytosol] + serotonin(1+) [extracellular space] ⇌ Bicarbonate [extracellular space] + serotonin(1+) [cytosol] + Reduced glutathione [extracellular space]. Resistance-Nodulation-Cell Division (RND) TCDB:2.A.60.1.14, encoded by SLCO1A2. PMID 14579113.
- Bicarbonate [cytosol] + acetylcholine [extracellular space] + Reduced glutathione [cytosol] ⇌ Bicarbonate [extracellular space] + acetylcholine [cytosol] + Reduced glutathione [extracellular space]. Resistance-Nodulation-Cell Division (RND) TCDB:2.A.60.1.14, encoded by SLCO1A2. PMID 14579113.
- H2O [cytosol] + ATP [cytosol] + acetylcholine [cytosol] → ADP [cytosol] + H+ [cytosol] + phosphate [cytosol] + acetylcholine [extracellular space]. Acetylcholine secretion via secretory vesicle (ATP driven), encoded by SLC18A3. PMID 12827358, 15383652. SAB This reaction represents the ATP driven secretion of ach from the cell.  It leaves out the vesicle because that is not a compartment.  ATP:H ratio is assumed as 1:3 for vacuolar ATPase and substrate:h ratio is 1:2.  This gives a 3:2 ratio for substrate:ATP
- acetylcholine [extracellular space] ⇌ acetylcholine [cytosol]. Major Facilitator(MFS) TCDB:2.A.1.19.1, encoded by SLC22A1. PMID 12883891.
- Bicarbonate [extracellular space] + acetylcholine [cytosol] + glutathionyl-leuc4 [extracellular space] → Bicarbonate [cytosol] + acetylcholine [extracellular space] + glutathionyl-leuc4 [cytosol]. Resistance-Nodulation-Cell Division (RND) TCDB:2.A.60.1.14, encoded by SLCO1A2. PMID 14579113. Closed in the default model.
- Bicarbonate [cytosol] + taurocholate [extracellular space] + glutathionyl-leuc4 [cytosol] → Bicarbonate [extracellular space] + taurocholate [cytosol] + glutathionyl-leuc4 [extracellular space]. Resistance-Nodulation-Cell Division (RND) TCDB:2.A.60.1.14, encoded by SLCO1A2. PMID 11076394, 11076396, 14579113. Closed in the default model.
- Bicarbonate [extracellular space] + dopaminium(1+) [cytosol] + glutathionyl-leuc4 [extracellular space] → Bicarbonate [cytosol] + dopaminium(1+) [extracellular space] + glutathionyl-leuc4 [cytosol]. Resistance-Nodulation-Cell Division (RND) TCDB:2.A.60.1.14, encoded by SLCO1A2. PMID 14579113. Closed in the default model.
- Bicarbonate [cytosol] + taurochenodeoxycholate [extracellular space] + glutathionyl-leuc4 [cytosol] → Bicarbonate [extracellular space] + taurochenodeoxycholate [cytosol] + glutathionyl-leuc4 [extracellular space]. Resistance-Nodulation-Cell Division (RND) TCDB:2.A.60.1.14, encoded by SLCO1A2. PMID 11076394, 11076396, 14579113. Closed in the default model.
- Bicarbonate [cytosol] + 17beta-estradiol 3-glucosiduronic acid [extracellular space] ⇌ Bicarbonate [extracellular space] + 17beta-estradiol 3-glucosiduronic acid [cytosol]. estradiol glucuronide transport via bicarbonate countertransport, encoded by (SLCO1B3) or (SLCO4A1) or (SLCO1B1) or (SLCO1A2) or (SLCO1C1). PMID 12507753, 9007731, 9334206.
- H2O [cytosol] + ATP [cytosol] + 17beta-estradiol 3-glucosiduronic acid [cytosol] → ADP [cytosol] + H+ [cytosol] + phosphate [cytosol] + 17beta-estradiol 3-glucosiduronic acid [extracellular space]. 17-beta-D-glucuronide transport (ATP-dependent), encoded by ABCC4. PMID 11447229, 12637526, 12835412.
- Bicarbonate [cytosol] + estrone 3-sulfate(1-) [extracellular space] ⇌ Bicarbonate [extracellular space] + estrone 3-sulfate(1-) [cytosol]. estrone 3-sulfate transport via bicarbonate countertransport, encoded by (SLCO2B1) or (SLCO1B1) or (SLCO1C1) or (SLCO1A2) or (SLCO3A1) or (SLCO4A1) or (SLCO1B3). PMID 12507753, 9007731, 9334206.
- estrone 3-sulfate(1-) [extracellular space] ⇌ estrone 3-sulfate(1-) [cytosol]. Organic anion transporter 5 Utilized transport, encoded by SLC22A10. PMID 11023036, 12739169, 12856180, 12883891, 1554704, 18021224, 4553030, 793184, 8725559, 8781017.
- Bicarbonate [extracellular space] + Chloride [cytosol] ⇌ Bicarbonate [cytosol] + Chloride [extracellular space]. bicarbonate transport (Cl-/HCO3- exchange), encoded by (SLC4A2) or (SLC4A9) or (SLC4A1) or (SLC4A3) or (SLC4A3). PMID 11302728, 12027221, 14722772.
- Chloride [extracellular space] + 2 Formate [cytosol] → Chloride [cytosol] + 2 Formate [extracellular space]. chloride transport via formate countertransport, encoded by SLC26A4. PMID 12759755.
- 2 Sodium [extracellular space] + Glycine [extracellular space] + Chloride [extracellular space] ⇌ 2 Sodium [cytosol] + Glycine [cytosol] + Chloride [cytosol]. glycine reversible transport via sodium and chloride symport (2:1:1), encoded by (SLC6A9) or (SLC6A9). PMID 12719981.
- Ammonium [extracellular space] + Chloride [extracellular space] ⇌ Ammonium [cytosol] + Chloride [cytosol]. K+-Cl- cotransporter (NH4+), encoded by (SLC12A4) or (SLC12A7) or (SLC12A6). PMID 10187864, 10347194, 10600773, 121106695, 12657561, 8663127.
- potassium [extracellular space] + Chloride [extracellular space] ⇌ potassium [cytosol] + Chloride [cytosol]. K+-Cl- cotransport, encoded by (SLC12A7) or (SLC12A5) or (SLC12A6) or (SLC12A4). PMID 10187864, 10347194, 10600773, 121106695, 12657561, 12739168, 8663127.
- H+ [cytosol] + Bicarbonate [extracellular space] + Sodium [extracellular space] + Chloride [cytosol] ⇌ H+ [extracellular space] + Bicarbonate [cytosol] + Sodium [cytosol] + Chloride [extracellular space]. bicarbonate transport (HCl/NaHCO3 exchange), encoded by (SLC4A8) or (SLC4A10). PMID 14722772.
- Bicarbonate [cytosol] + 2 Chloride [extracellular space] → Bicarbonate [extracellular space] + 2 Chloride [cytosol]. chloride transport via bicarbonate countertransport (2:1), encoded by (SLC26A6) or (SLC26A6) or (SLC26A6). PMID 12759755.
- Sodium [extracellular space] + Ammonium [extracellular space] + 2 Chloride [extracellular space] ⇌ Ammonium [cytosol] + Sodium [cytosol] + 2 Chloride [cytosol]. Na+-K+-Cl- cotransport (NH4+), encoded by (SLC12A1) or (SLC12A2). PMID 10617769, 12657561, 12739168, 7629105, 8640224.
- Sodium [extracellular space] + potassium [extracellular space] + 2 Chloride [extracellular space] ⇌ Sodium [cytosol] + potassium [cytosol] + 2 Chloride [cytosol]. Na+-K+-Cl- cotransport, encoded by (SLC12A1) or (SLC12A2). PMID 10617769, 12657561, 12739168, 7629105, 8640224.
- Chloride [cytosol] + 2 sulfate [extracellular space] → Chloride [extracellular space] + 2 sulfate [cytosol]. sulfate transport via chloride countertransport (2:1), encoded by (SLC26A6) or (SLC26A6) or (SLC26A6). PMID 12759755.
- Chloride [extracellular space] + 2 iodide [cytosol] → Chloride [cytosol] + 2 iodide [extracellular space]. chloride transport via iodide countertransport, encoded by SLC26A4. PMID 12759755.
- Chloride [extracellular space] ⇌ Chloride [cytosol]. Major Facilitator(MFS) TCDB:2.A.1.14.6, encoded by SLC17A1. PMID 12811560.
- 3 Sodium [extracellular space] + Glycine [extracellular space] + Chloride [extracellular space] ⇌ 3 Sodium [cytosol] + Glycine [cytosol] + Chloride [cytosol]. glycine reversible transport via sodium and chloride symport (3:1:1), encoded by SLC6A5. PMID 12719981.
- D-alanine [extracellular space] + Glycine [cytosol] ⇌ D-alanine [cytosol] + Glycine [extracellular space]. D-alanine/glycine reversible exchange, encoded by (SLC7A10) and (SLC3A2). PMID 10734121, 10863037, 14770310.
- D-alanine [extracellular space] + L-glutamine [cytosol] ⇌ D-alanine [cytosol] + L-glutamine [extracellular space]. L-alanine/glutamine reversible exchange, encoded by (SLC7A10) and (SLC3A2). PMID 10734121, 10863037, 14770310.
- H+ [extracellular space] + D-alanine [extracellular space] ⇌ H+ [cytosol] + D-alanine [cytosol]. D-alanine transport via proton symport, encoded by SLC36A1. PMID 11390972, 11959859.
- D-alanine [cytosol] → D-alanine [extracellular space]. exit of D-alanine from the enterocytes, no gene assigned. no specific transporter for exit of D-alanine could be found, so diffusion mechanism is assumed.
- L-alanine [extracellular space] + L-glutamine [cytosol] ⇌ L-alanine [cytosol] + L-glutamine [extracellular space]. L-alanine/glutamine reversible exchange, encoded by (SLC3A2) and (SLC7A10). PMID 10734121, 10863037, 14770310.
- L-alanine [extracellular space] + Glycine [cytosol] ⇌ L-alanine [cytosol] + Glycine [extracellular space]. L-alanine/glycine reversible exchange, encoded by (SLC7A10) and (SLC3A2). PMID 10734121, 10863037, 14770310.
- H+ [extracellular space] + L-alanine [extracellular space] ⇌ H+ [cytosol] + L-alanine [cytosol]. L-alanine reversible transport via proton symport, encoded by SLC36A2 or SLC36A1. PMID 11390972, 11959859.
- H+ [cytosol] + 2 Sodium [extracellular space] + L-alanine [extracellular space] ⇌ H+ [extracellular space] + 2 Sodium [cytosol] + L-alanine [cytosol]. Alanine transport (Na, H coupled), encoded by (SLC38A5) or (SLC38A3). PMID 10823827, 12845534. SAB based om PMID 10823827
- Sodium [extracellular space] + L-alanine [cytosol] + L-asparagine [extracellular space] → Sodium [cytosol] + L-alanine [extracellular space] + L-asparagine [cytosol]. L-alanine/L-asparagine Na-dependent exchange (Asn-L in), encoded by SLC1A5. PMID 14530974. SAB  see Kanai and Hediger 2004 (2003), PMID 14530974
- Sodium [extracellular space] + L-alanine [extracellular space] + L-asparagine [cytosol] → Sodium [cytosol] + L-alanine [cytosol] + L-asparagine [extracellular space]. L-alanine/L-asparagine Na-dependent exchange (Ala-L in), encoded by SLC1A5. PMID 14530974. SAB  see Kanai and Hediger 2004 (2003), PMID 14530974
- Sodium [extracellular space] + L-alanine [cytosol] + L-cysteine [extracellular space] → Sodium [cytosol] + L-alanine [extracellular space] + L-cysteine [cytosol]. L-alanine/L-cysteine Na-dependent exchange (Cys-L in), encoded by (SLC1A4) or (SLC1A5). PMID 14530974. SAB  see Kanai and Hediger 2004 (2003), PMID 14530974
- Sodium [extracellular space] + L-alanine [extracellular space] + L-cysteine [cytosol] → Sodium [cytosol] + L-alanine [cytosol] + L-cysteine [extracellular space]. L-alanine/L-cysteine Na-dependent exchange (Ala-L in), encoded by (SLC1A4) or (SLC1A5). PMID 14530974. SAB  see Kanai and Hediger 2004 (2003), PMID 14530974
- Sodium [extracellular space] + L-alanine [cytosol] + L-glutamine [extracellular space] → Sodium [cytosol] + L-alanine [extracellular space] + L-glutamine [cytosol]. L-alanine/L-glutamine Na-dependent exchange (Gln-L in), encoded by SLC1A5. PMID 14530974. SAB  see Kanai and Hediger 2004 (2003), PMID 14530974
- Sodium [extracellular space] + L-alanine [extracellular space] + L-glutamine [cytosol] → Sodium [cytosol] + L-alanine [cytosol] + L-glutamine [extracellular space]. L-alanine/L-glutamine Na-dependent exchange (Ala-L in), encoded by SLC1A5. PMID 14530974. SAB  see Kanai and Hediger 2004 (2003), PMID 14530974
- Sodium [extracellular space] + L-alanine [cytosol] + L-serine [extracellular space] → Sodium [cytosol] + L-alanine [extracellular space] + L-serine [cytosol]. L-alanine/L-serine Na-dependent exchange (Ser-L in), encoded by (SLC1A4) or (SLC1A5). PMID 14530974. SAB  see Kanai and Hediger 2004 (2003), PMID 14530974
- Sodium [extracellular space] + L-alanine [extracellular space] + L-serine [cytosol] → Sodium [cytosol] + L-alanine [cytosol] + L-serine [extracellular space]. L-alanine/L-serine Na-dependent exchange (Ala-L in), encoded by (SLC1A4) or (SLC1A5). PMID 14530974. SAB  see Kanai and Hediger 2004 (2003), PMID 14530974
- Sodium [extracellular space] + L-alanine [cytosol] + L-threonine [extracellular space] → Sodium [cytosol] + L-alanine [extracellular space] + L-threonine [cytosol]. L-alanine/L-threonine Na-dependent exchange (Thr-L in), encoded by (SLC1A4) or (SLC1A5). PMID 14530974. SAB  see Kanai and Hediger 2004 (2003), PMID 14530974
- Sodium [extracellular space] + L-alanine [extracellular space] → Sodium [cytosol] + L-alanine [cytosol]. Alanine-Sodium symporter, encoded by (SLC38A2) or (SLC7A2) or (SLC6A14) or (SLC7A1) or (SLC38A1) or (SLC38A4) or (SLC7A3) or ((SLC6A19) and (CLTRN or ACE2)). PMID 10747860, 10891391, 10930503, 11325958, 11342143, 11414754, 11591158, 11891586, 12049641, 1348489, 14770310, 7534987, 8954799. tv Mendz pg. 201 Reversibility is unclear.
- L-alanine [extracellular space] + L-serine [cytosol] ⇌ L-alanine [cytosol] + L-serine [extracellular space]. Amino Acid-Polyamine-Organocation (APC) TCDB:2.A.3.8.1, encoded by SLC7A5. PMID 14770309, 14770310.
- L-alanine [extracellular space] + L-methionine [cytosol] ⇌ L-alanine [cytosol] + L-methionine [extracellular space]. Amino Acid-Polyamine-Organocation (APC) TCDB:2.A.3.8.1, encoded by SLC7A5. PMID 14770309, 14770310.
- L-alanine [extracellular space] + L-tryptophan [cytosol] ⇌ L-alanine [cytosol] + L-tryptophan [extracellular space]. Amino Acid-Polyamine-Organocation (APC) TCDB:2.A.3.8.1, encoded by SLC7A5. PMID 14770309, 14770310.
- L-alanine [extracellular space] + L-phenylalanine [cytosol] ⇌ L-alanine [cytosol] + L-phenylalanine [extracellular space]. Amino Acid-Polyamine-Organocation (APC) TCDB:2.A.3.8.1, encoded by SLC7A5. PMID 14770309, 14770310.
- L-alanine [extracellular space] + L-tyrosine [cytosol] ⇌ L-alanine [cytosol] + L-tyrosine [extracellular space]. Amino Acid-Polyamine-Organocation (APC) TCDB:2.A.3.8.1, encoded by SLC7A5. PMID 14770309, 14770310.
- L-alanine [extracellular space] + L-cysteine [cytosol] ⇌ L-alanine [cytosol] + L-cysteine [extracellular space]. Amino Acid-Polyamine-Organocation (APC) TCDB:2.A.3.8.1, encoded by SLC7A5. PMID 14770309, 14770310.
- L-alanine [extracellular space] + L-leucine [cytosol] ⇌ L-alanine [cytosol] + L-leucine [extracellular space]. Amino Acid-Polyamine-Organocation (APC) TCDB:2.A.3.8.1, encoded by SLC7A5. PMID 14770309, 14770310.
- L-alanine [extracellular space] + L-proline [cytosol] ⇌ L-alanine [cytosol] + L-proline [extracellular space]. Amino Acid-Polyamine-Organocation (APC) TCDB:2.A.3.8.1, encoded by SLC7A5. PMID 14770309, 14770310.
- L-alanine [extracellular space] + L-asparagine [cytosol] ⇌ L-alanine [cytosol] + L-asparagine [extracellular space]. Amino Acid-Polyamine-Organocation (APC) TCDB:2.A.3.8.1, encoded by SLC7A5. PMID 14770309, 14770310.
- L-alanine [extracellular space] + L-valine [cytosol] ⇌ L-alanine [cytosol] + L-valine [extracellular space]. Amino Acid-Polyamine-Organocation (APC) TCDB:2.A.3.8.1, encoded by SLC7A5. PMID 14770309, 14770310.
- L-alanine [extracellular space] + L-threonine [cytosol] ⇌ L-alanine [cytosol] + L-threonine [extracellular space]. Amino Acid-Polyamine-Organocation (APC) TCDB:2.A.3.8.1, encoded by SLC7A5. PMID 14770309, 14770310.
- L-alanine [extracellular space] + L-homoserine [cytosol] ⇌ L-alanine [cytosol] + L-homoserine [extracellular space]. Amino Acid-Polyamine-Organocation (APC) TCDB:2.A.3.8.1, encoded by SLC7A5. PMID 14770309, 14770310.
- L-alanine [extracellular space] + L-isoleucine [cytosol] ⇌ L-alanine [cytosol] + L-isoleucine [extracellular space]. Amino Acid-Polyamine-Organocation (APC) TCDB:2.A.3.8.1, encoded by SLC7A5. PMID 14770309, 14770310.
- Sodium [extracellular space] + L-alanine [cytosol] + Glycine [extracellular space] → Sodium [cytosol] + L-alanine [extracellular space] + Glycine [cytosol]. Y+LAT2 Utilized transport, encoded by SLC7A6. PMID 14770309, 14770310.
- Sodium [extracellular space] + L-alanine [extracellular space] + L-threonine [cytosol] → Sodium [cytosol] + L-alanine [cytosol] + L-threonine [extracellular space]. L-alanine/L-threonine Na-dependent exchange (Ala-L in), encoded by (SLC1A4) or (SLC1A5). PMID 14530974. SAB  see Kanai and Hediger 2004 (2003), PMID 14530974
- Sodium [extracellular space] + L-alanine [cytosol] + L-methionine [extracellular space] → Sodium [cytosol] + L-alanine [extracellular space] + L-methionine [cytosol]. Y+LAT2 Utilized transport, encoded by SLC7A6. PMID 14770309, 14770310.
- Sodium [extracellular space] + L-alanine [extracellular space] + Glycine [cytosol] → Sodium [cytosol] + L-alanine [cytosol] + Glycine [extracellular space]. Y+LAT2 Utilized transport, encoded by SLC7A6. PMID 14770309, 14770310.
- Sodium [extracellular space] + L-alanine [cytosol] + L-tryptophan [extracellular space] → Sodium [cytosol] + L-alanine [extracellular space] + L-tryptophan [cytosol]. Y+LAT2 Utilized transport, encoded by SLC7A6. PMID 14770309, 14770310.
- Sodium [extracellular space] + L-alanine [extracellular space] + L-methionine [cytosol] → Sodium [cytosol] + L-alanine [cytosol] + L-methionine [extracellular space]. Y+LAT2 Utilized transport, encoded by SLC7A6. PMID 14770309, 14770310.
- Sodium [extracellular space] + L-alanine [cytosol] + L-phenylalanine [extracellular space] → Sodium [cytosol] + L-alanine [extracellular space] + L-phenylalanine [cytosol]. Y+LAT2 Utilized transport, encoded by SLC7A6. PMID 14770309, 14770310.
- Sodium [extracellular space] + L-alanine [extracellular space] + L-tryptophan [cytosol] → Sodium [cytosol] + L-alanine [cytosol] + L-tryptophan [extracellular space]. Y+LAT2 Utilized transport, encoded by SLC7A6. PMID 14770309, 14770310.
- Sodium [extracellular space] + L-alanine [cytosol] + L-tyrosine [extracellular space] → Sodium [cytosol] + L-alanine [extracellular space] + L-tyrosine [cytosol]. Y+LAT2 Utilized transport, encoded by SLC7A6. PMID 14770309, 14770310.
- Sodium [extracellular space] + L-alanine [extracellular space] + L-phenylalanine [cytosol] → Sodium [cytosol] + L-alanine [cytosol] + L-phenylalanine [extracellular space]. Y+LAT2 Utilized transport, encoded by SLC7A6. PMID 14770309, 14770310.
- Sodium [extracellular space] + L-alanine [cytosol] + L-leucine [extracellular space] → Sodium [cytosol] + L-alanine [extracellular space] + L-leucine [cytosol]. Y+LAT2 Utilized transport, encoded by SLC7A6. PMID 14770309, 14770310.
- Sodium [extracellular space] + L-alanine [extracellular space] + L-tyrosine [cytosol] → Sodium [cytosol] + L-alanine [cytosol] + L-tyrosine [extracellular space]. Y+LAT2 Utilized transport, encoded by SLC7A6. PMID 14770309, 14770310.
- Sodium [extracellular space] + L-alanine [cytosol] + L-proline [extracellular space] → Sodium [cytosol] + L-alanine [extracellular space] + L-proline [cytosol]. Y+LAT2 Utilized transport, encoded by SLC7A6. PMID 14770309, 14770310.
- Sodium [extracellular space] + L-alanine [extracellular space] + L-leucine [cytosol] → Sodium [cytosol] + L-alanine [cytosol] + L-leucine [extracellular space]. Y+LAT2 Utilized transport, encoded by SLC7A6. PMID 14770309, 14770310.
- Sodium [extracellular space] + L-alanine [cytosol] + L-valine [extracellular space] → Sodium [cytosol] + L-alanine [extracellular space] + L-valine [cytosol]. Y+LAT2 Utilized transport, encoded by SLC7A6. PMID 14770309, 14770310.
- Sodium [extracellular space] + L-alanine [extracellular space] + L-proline [cytosol] → Sodium [cytosol] + L-alanine [cytosol] + L-proline [extracellular space]. Y+LAT2 Utilized transport, encoded by SLC7A6. PMID 14770309, 14770310.
- Sodium [extracellular space] + L-alanine [cytosol] + L-homoserine [extracellular space] → Sodium [cytosol] + L-alanine [extracellular space] + L-homoserine [cytosol]. Y+LAT2 Utilized transport, encoded by SLC7A6. PMID 14770309, 14770310.
- Sodium [extracellular space] + L-alanine [extracellular space] + L-valine [cytosol] → Sodium [cytosol] + L-alanine [cytosol] + L-valine [extracellular space]. Y+LAT2 Utilized transport, encoded by SLC7A6. PMID 14770309, 14770310.
- Sodium [extracellular space] + L-alanine [cytosol] + L-isoleucine [extracellular space] → Sodium [cytosol] + L-alanine [extracellular space] + L-isoleucine [cytosol]. Y+LAT2 Utilized transport, encoded by SLC7A6. PMID 14770309, 14770310.
- Sodium [extracellular space] + L-alanine [extracellular space] + L-homoserine [cytosol] → Sodium [cytosol] + L-alanine [cytosol] + L-homoserine [extracellular space]. Y+LAT2 Utilized transport, encoded by SLC7A6. PMID 14770309, 14770310.
- L-alanine [cytosol] + L-lysinium(1+) [extracellular space] → L-alanine [extracellular space] + L-lysinium(1+) [cytosol]. Amino Acid-Polyamine-Organocation (APC) TCDB:2.A.3.8.15, encoded by SLC7A9. PMID 14770309, 14770310.
- Sodium [extracellular space] + L-alanine [extracellular space] + L-isoleucine [cytosol] → Sodium [cytosol] + L-alanine [cytosol] + L-isoleucine [extracellular space]. Y+LAT2 Utilized transport, encoded by SLC7A6. PMID 14770309, 14770310.
- L-alanine [cytosol] + L-argininium(1+) [extracellular space] → L-alanine [extracellular space] + L-argininium(1+) [cytosol]. Amino Acid-Polyamine-Organocation (APC) TCDB:2.A.3.8.15, encoded by SLC7A9. PMID 14770309, 14770310.
- Sodium [extracellular space] + L-alanine [extracellular space] + L-lysinium(1+) [cytosol] → Sodium [cytosol] + L-alanine [cytosol] + L-lysinium(1+) [extracellular space]. Y+LAT2 Utilized transport, encoded by SLC7A6. PMID 14770309, 14770310.
- L-alanine [cytosol] + L-histidine [extracellular space] → L-alanine [extracellular space] + L-histidine [cytosol]. Amino Acid-Polyamine-Organocation (APC) TCDB:2.A.3.8.15, encoded by SLC7A9. PMID 14770309, 14770310.
- Sodium [extracellular space] + L-alanine [extracellular space] + L-argininium(1+) [cytosol] → Sodium [cytosol] + L-alanine [cytosol] + L-argininium(1+) [extracellular space]. Y+LAT2 Utilized transport, encoded by SLC7A6. PMID 14770309, 14770310.
- L-alanine [cytosol] + L-citrulline [extracellular space] → L-alanine [extracellular space] + L-citrulline [cytosol]. Amino Acid-Polyamine-Organocation (APC) TCDB:2.A.3.8.15, encoded by SLC7A9. PMID 14770309, 14770310.
- Sodium [extracellular space] + Ornithine [cytosol] + L-alanine [extracellular space] → Sodium [cytosol] + L-alanine [cytosol] + Ornithine [extracellular space]. Y+LAT2 Utilized transport, encoded by SLC7A6. PMID 14770309, 14770310.
- H2O + D-Alanyl-D-alanine ⇌ 2 L-alanine in the cytosol. Hydrolysis of Alanylalanine, encoded by CNDP1 or CNDP2. PMID 6993048, 4919261, 20178671, 12473676. Dipeptides and tripeptides enter the brush border of the intestinal mucosal cells, where they are hydrolyzed to free amino acids, which are then transported into hepatic portal vein. Peptides entering by transcellular or paracellular mechanisms elicit allergic reactions to food (Robert K. Murray, David A. Bender, Kathleen M. Botham, Peter J. kennelly, Victor W. Rodwell, P. Anthony Weil (2009) 28th edition, Harper's illustrated biochemistry,Mc Graw Hill, page 462). formation and hydrolysis of diglycine is a reversible process (David L. Nelson, Michael M. Cox, Lehniniger principles of biochemist
- L-alanine [cytosol] + L-cystine [extracellular space] → L-alanine [extracellular space] + L-cystine [cytosol]. transport of L-Cystine into the cell in exchange for L-Alanine by b0,+AT transporter at the apical surfaces of the membranes of small intestine and renal cells., encoded by SLC7A9 and SLC3A1. PMID 10958334, 19184091, 18195088, 11546643. sodium independant antiport transport system, exchanges di-basic amino acids into the cells and neutral amino acids out of the cell. Located on the apical surfaces of transporting epithelia. Cellular localization being small intestine, kidney (proximal tubule), lung, placenta, brain and thymus. Requires the heterodimerization with rBAT glycoprotein. (PMID: 10958334).
- Sodium [extracellular space] + L-alanine [extracellular space] + L-histidine [cytosol] → Sodium [cytosol] + L-alanine [cytosol] + L-histidine [extracellular space]. Y+LAT2 Utilized transport, encoded by SLC7A6. PMID 14770309, 14770310.
- L-alanine [cytosol] + Ornithine [extracellular space] → Ornithine [cytosol] + L-alanine [extracellular space]. transport of L-Ornithine into the cell in exchange for L-Alanine by b0,+AT transporter at the apical surfaces of the membranes of small intestine and renal cells., encoded by SLC7A9 and SLC3A1. PMID 10958334, 19184091, 18195088, 11546643. sodium independant antiport transport system, exchanges di-basic amino acids into the cells and neutral amino acids out of the cell. Located on the apical surfaces of transporting epithelia. Cellular localization being small intestine, kidney (proximal tubule), lung, placenta, brain and thymus. Requires the heterodimerization with rBAT glycoprotein. (PMID: 10958334).
- Sodium [extracellular space] + L-alanine [extracellular space] + L-citrulline [cytosol] → Sodium [cytosol] + L-alanine [cytosol] + L-citrulline [extracellular space]. Y+LAT2 Utilized transport, encoded by SLC7A6. PMID 14770309, 14770310.
- L-citrulline [cytosol] ⇌ L-citrulline [extracellular space]. Amino Acid-Polyamine-Organocation (APC) TCDB:2.A.3.3.2, encoded by SLC7A2. PMID 10049700, 10072483, 10391915, 10574970, 11004451, 11311135, 11389679, 11557028, 11564694, 11742812, 11827462, 12117417, 12824232, 12883891, 14574404, 14770310, 15465786, 16082501, 16288981, 17466261, 1904693, 4424190, 6432599, 7690540, 7718542, 9751058, 9759917, 9868191.
- L-citrulline [cytosol] + Ornithine [extracellular space] ⇌ Ornithine [cytosol] + L-citrulline [extracellular space]. Amino Acid-Polyamine-Organocation (APC) TCDB:2.A.3.8.15, encoded by SLC7A9. PMID 14770309, 14770310.
- L-lysinium(1+) [extracellular space] + L-citrulline [cytosol] ⇌ L-lysinium(1+) [cytosol] + L-citrulline [extracellular space]. Y+LAT2 Utilized transport, encoded by SLC7A6. PMID 14770309, 14770310.
- L-argininium(1+) [extracellular space] + L-citrulline [cytosol] ⇌ L-argininium(1+) [cytosol] + L-citrulline [extracellular space]. Y+LAT2 Utilized transport, encoded by SLC7A6. PMID 14770309, 14770310.
- Ornithine [cytosol] + L-argininium(1+) [extracellular space] ⇌ L-argininium(1+) [cytosol] + Ornithine [extracellular space]. Y+LAT2 Utilized transport, encoded by SLC7A6. PMID 14770309, 14770310.
- L-argininium(1+) [extracellular space] + L-histidine [cytosol] ⇌ L-argininium(1+) [cytosol] + L-histidine [extracellular space]. Y+LAT2 Utilized transport, encoded by SLC7A6. PMID 14770309, 14770310.
- Sodium [extracellular space] + Glycine [extracellular space] + L-argininium(1+) [cytosol] → Sodium [cytosol] + Glycine [cytosol] + L-argininium(1+) [extracellular space]. Y+LAT2 Utilized transport, encoded by SLC7A6. PMID 14770309, 14770310.
- L-lysinium(1+) [cytosol] + L-argininium(1+) [extracellular space] → L-argininium(1+) [cytosol] + L-lysinium(1+) [extracellular space]. Arginine/Lysine exchanger (Arg in), encoded by SLC7A6 and SLC3A2. PMID 14770310. SAB  see PMID 14770310
- Sodium [extracellular space] + L-glutamine [extracellular space] + L-argininium(1+) [cytosol] → Sodium [cytosol] + L-glutamine [cytosol] + L-argininium(1+) [extracellular space]. Y+LAT2 Utilized transport, encoded by SLC7A6. PMID 14770309, 14770310.
- Sodium [extracellular space] + L-argininium(1+) [extracellular space] → Sodium [cytosol] + L-argininium(1+) [cytosol]. L-arginine transport in via sodium symport, encoded by SLC6A14. PMID 11133652, 12719981.
- Sodium [extracellular space] + L-serine [extracellular space] + L-argininium(1+) [cytosol] → Sodium [cytosol] + L-serine [cytosol] + L-argininium(1+) [extracellular space]. Y+LAT2 Utilized transport, encoded by SLC7A6. PMID 14770309, 14770310.
- L-argininium(1+) [extracellular space] → L-argininium(1+) [cytosol]. L-arginine transport via diffusion (extracellular to cytosol), encoded by (SLC7A1) or (SLC7A2) or (SLC38A4) or (SLC7A3). PMID 11342143, 11414754, 11591158, 11891586, 12049641, 1348489, 14770310, 7534987, 8954799.
- Sodium [extracellular space] + L-argininium(1+) [cytosol] + L-methionine [extracellular space] → Sodium [cytosol] + L-argininium(1+) [extracellular space] + L-methionine [cytosol]. Y+LAT2 Utilized transport, encoded by SLC7A6. PMID 14770309, 14770310.
- Glycine [cytosol] + L-argininium(1+) [extracellular space] → Glycine [extracellular space] + L-argininium(1+) [cytosol]. Amino Acid-Polyamine-Organocation (APC) TCDB:2.A.3.8.15, encoded by SLC7A9. PMID 14770309, 14770310.
- Sodium [extracellular space] + L-argininium(1+) [cytosol] + L-tryptophan [extracellular space] → Sodium [cytosol] + L-argininium(1+) [extracellular space] + L-tryptophan [cytosol]. Y+LAT2 Utilized transport, encoded by SLC7A6. PMID 14770309, 14770310.
- L-glutamine [cytosol] + L-argininium(1+) [extracellular space] → L-glutamine [extracellular space] + L-argininium(1+) [cytosol]. Amino Acid-Polyamine-Organocation (APC) TCDB:2.A.3.8.15, encoded by SLC7A9. PMID 14770309, 14770310.
- Sodium [extracellular space] + L-argininium(1+) [cytosol] + L-phenylalanine [extracellular space] → Sodium [cytosol] + L-argininium(1+) [extracellular space] + L-phenylalanine [cytosol]. Y+LAT2 Utilized transport, encoded by SLC7A6. PMID 14770309, 14770310.
- L-serine [cytosol] + L-argininium(1+) [extracellular space] → L-serine [extracellular space] + L-argininium(1+) [cytosol]. Amino Acid-Polyamine-Organocation (APC) TCDB:2.A.3.8.15, encoded by SLC7A9. PMID 14770309, 14770310.
- Sodium [extracellular space] + L-argininium(1+) [cytosol] + L-tyrosine [extracellular space] → Sodium [cytosol] + L-argininium(1+) [extracellular space] + L-tyrosine [cytosol]. Y+LAT2 Utilized transport, encoded by SLC7A6. PMID 14770309, 14770310.
- L-argininium(1+) [extracellular space] + L-methionine [cytosol] → L-argininium(1+) [cytosol] + L-methionine [extracellular space]. Amino Acid-Polyamine-Organocation (APC) TCDB:2.A.3.8.15, encoded by SLC7A9. PMID 14770309, 14770310.
- Sodium [extracellular space] + L-cysteine [extracellular space] + L-argininium(1+) [cytosol] → Sodium [cytosol] + L-cysteine [cytosol] + L-argininium(1+) [extracellular space]. Y+LAT2 Utilized transport, encoded by SLC7A6. PMID 14770309, 14770310.
- L-argininium(1+) [extracellular space] + L-tryptophan [cytosol] → L-argininium(1+) [cytosol] + L-tryptophan [extracellular space]. Amino Acid-Polyamine-Organocation (APC) TCDB:2.A.3.8.15, encoded by SLC7A9. PMID 14770309, 14770310.
- Sodium [extracellular space] + L-argininium(1+) [cytosol] + L-leucine [extracellular space] → Sodium [cytosol] + L-argininium(1+) [extracellular space] + L-leucine [cytosol]. Y+LAT2 Utilized transport, encoded by SLC7A6. PMID 14770309, 14770310.
- L-argininium(1+) [extracellular space] + L-phenylalanine [cytosol] → L-argininium(1+) [cytosol] + L-phenylalanine [extracellular space]. Amino Acid-Polyamine-Organocation (APC) TCDB:2.A.3.8.15, encoded by SLC7A9. PMID 14770309, 14770310.
- Sodium [extracellular space] + L-argininium(1+) [cytosol] + L-proline [extracellular space] → Sodium [cytosol] + L-argininium(1+) [extracellular space] + L-proline [cytosol]. Y+LAT2 Utilized transport, encoded by SLC7A6. PMID 14770309, 14770310.
- L-argininium(1+) [extracellular space] + L-tyrosine [cytosol] → L-argininium(1+) [cytosol] + L-tyrosine [extracellular space]. Amino Acid-Polyamine-Organocation (APC) TCDB:2.A.3.8.15, encoded by SLC7A9. PMID 14770309, 14770310.
- Sodium [extracellular space] + L-asparagine [extracellular space] + L-argininium(1+) [cytosol] → Sodium [cytosol] + L-asparagine [cytosol] + L-argininium(1+) [extracellular space]. Y+LAT2 Utilized transport, encoded by SLC7A6. PMID 14770309, 14770310.
- L-cysteine [cytosol] + L-argininium(1+) [extracellular space] → L-cysteine [extracellular space] + L-argininium(1+) [cytosol]. Amino Acid-Polyamine-Organocation (APC) TCDB:2.A.3.8.15, encoded by SLC7A9. PMID 14770309, 14770310.
- Sodium [extracellular space] + L-argininium(1+) [cytosol] + L-valine [extracellular space] → Sodium [cytosol] + L-argininium(1+) [extracellular space] + L-valine [cytosol]. Y+LAT2 Utilized transport, encoded by SLC7A6. PMID 14770309, 14770310.
- L-argininium(1+) [extracellular space] + L-leucine [cytosol] → L-argininium(1+) [cytosol] + L-leucine [extracellular space]. Amino Acid-Polyamine-Organocation (APC) TCDB:2.A.3.8.15, encoded by SLC7A9. PMID 14770309, 14770310.
- Sodium [extracellular space] + L-threonine [extracellular space] + L-argininium(1+) [cytosol] → Sodium [cytosol] + L-threonine [cytosol] + L-argininium(1+) [extracellular space]. Y+LAT2 Utilized transport, encoded by SLC7A6. PMID 14770309, 14770310.
- L-argininium(1+) [extracellular space] + L-proline [cytosol] → L-argininium(1+) [cytosol] + L-proline [extracellular space]. Amino Acid-Polyamine-Organocation (APC) TCDB:2.A.3.8.15, encoded by SLC7A9. PMID 14770309, 14770310.
- Sodium [extracellular space] + L-argininium(1+) [cytosol] + L-homoserine [extracellular space] → Sodium [cytosol] + L-argininium(1+) [extracellular space] + L-homoserine [cytosol]. Y+LAT2 Utilized transport, encoded by SLC7A6. PMID 14770309, 14770310.
- L-asparagine [cytosol] + L-argininium(1+) [extracellular space] → L-asparagine [extracellular space] + L-argininium(1+) [cytosol]. Amino Acid-Polyamine-Organocation (APC) TCDB:2.A.3.8.15, encoded by SLC7A9. PMID 14770309, 14770310.
- Sodium [extracellular space] + L-argininium(1+) [cytosol] + L-isoleucine [extracellular space] → Sodium [cytosol] + L-argininium(1+) [extracellular space] + L-isoleucine [cytosol]. Y+LAT2 Utilized transport, encoded by SLC7A6. PMID 14770309, 14770310.